Pathway: alpha-ribazole biosynthesis
Organism: Pseudomonas entomophila (strain DSM 28517 / CCUG 61470 / CECT 7985 / L48)

Class: Nucleoside biosynthesis

Sub-pathway: alpha-ribazole from 5,6-dimethylbenzimidazole
Step 1 of 2: Nicotinate-nucleotide--dimethylbenzimidazole phosphoribosyltransferase, gene cobT (PSEEN1385), UniProt Q1IDJ7, EC 2.4.2.21
  5,6-dimethylbenzimidazole + nicotinate beta-D-ribonucleotide = alpha-ribazole 5'-phosphate + nicotinate + H(+) [RHEA:11196]
  Evidence for the pathway: by sequence model
